Relations of Homo sapiens LINC01443 in Comparative Toxicogenomics Database, through Pathway Commons

LINC01443 is affected by Aflatoxin B2 alpha [PMID 30157460]; silicon dioxide [PMID 34973136].